Reactions recorded in ECMDB (Escherichia coli K-12 MG1655)

PE(15:0/16:0) + PG(16:0/16:0) => Ethanolamine + CL(16:0/15:0cyclo/16:0/16:0) (PW_R004116)
PG(16:0/16:0) + PE(15:0/16:1(9Z)) => CL(16:0/15:0cyclo/16:0/16:1(9Z)) + Ethanolamine (PW_R004117)
PE(16:0/16:0) + PG(15:0/17:0cycw7c) => CL(16:0/15:0cyclo/16:0/17:0cycw7c) + Ethanolamine (PW_R004118)
PG(16:0/16:0) + PE(15:0/17:0cycw7c) => Ethanolamine + CL(16:0/15:0cyclo/16:0/17:0cycw7c) (PW_R004119)
PG(16:0/16:0) + PE(15:0/18:1(9Z)) => Ethanolamine + CL(16:0/15:0cyclo/16:0/18:1(9Z)) (PW_R004120)
PE(15:0/19:iso) + PG(16:0/16:0) => Ethanolamine + CL(16:0/15:0cyclo/16:0/19:0cycv8c) (PW_R004121)
PG(15:0/16:1) + PE(15:0/16:0) => Ethanolamine + CL(16:0/15:0cyclo/16:1(9Z)/15:0cyclo) (PW_R004122)
PG(16:0/16:0) + PE(15:0/16:1(9Z)) => Ethanolamine + CL(16:0/15:0cyclo/16:1(9Z)/16:0) (PW_R004124)
PE(17:0/16:0) + PG(16:0/16:0) => Ethanolamine + CL(18:1(9Z)/19:0cycv8c/14:0/18:1(9Z)) (PW_R004125)
Water + Myristoyl-ACP (n-C14:0ACP) => acyl carrier protein + Hydrogen ion + tetradecanoate (n-C14:0) (PMID 21988831)
PG(16:1(9Z)/16:1(9Z)) + PE(15:0/16:0) => Ethanolamine + CL(16:0/15:0cyclo/16:1(9Z)/16:1(9Z)) (PW_R004126)
PG(15:0/16:1) + PE(15:0/17:0cycw7c) => Ethanolamine + CL(16:0/15:0cyclo/17:0cycw7c/15:0cyclo) (PW_R004128)
PE(15:0/17:0cycw7c) + PG(16:0/16:0) => Ethanolamine + CL(16:0/15:0cyclo/17:0cycw7c/16:0) (PW_R004130)
PG(15:0/16:1) + PE(17:0cycw7c/17:0cycw7c) => Ethanolamine + CL(16:0/15:0cyclo/17:0cycw7c/17:0cycw7c) (PW_R004131)
PG(15:0/16:1) + PE(18:1(9Z)/15:0) => Ethanolamine + CL(16:0/15:0cyclo/18:1(9Z)/15:0cyclo) (PW_R004133)
PG(16:0/16:0) + PE(18:1(9Z)/15:0) => CL(16:0/15:0cyclo/18:1(9Z)/16:0) + Ethanolamine (PW_R004135)
PE(17:0/16:0) + PG(16:0/16:0) => Ethanolamine + CL(18:1(9Z)/19:0cycv8c/18:1(9Z)/14:0) (PW_R004136)
PG(18:1(9Z)/18:1(9Z)) + PE(15:0/16:0) => Ethanolamine + CL(16:0/15:0cyclo/18:1(9Z)/18:1(9Z)) (PW_R004137)
PG(15:0/16:1) + PE(15:0/19:iso) => Ethanolamine + CL(16:0/15:0cyclo/19:0cycv8c/15:0cyclo) (PW_R004138)
PE(15:0/19:iso) + PG(16:0/16:0) => Ethanolamine + CL(16:0/15:0cyclo/19:0cycv8c/16:0) (PW_R004139)
Water + Octanoyl-ACP (n-C8:0ACP) => acyl carrier protein + Hydrogen ion + Caprylic acid (PMID 21988831)
PG(15:0/16:1) + PE(15:0/19:iso) => Ethanolamine + CL(16:0/15:0cyclo/19:0cycv8c/19:0cycv8c) (PW_R004141)
PE(18:0/16:0) + PG(16:0/16:0) => Ethanolamine + CL(18:1(9Z)/19:0cycv8c/19:0cycv8c/14:0) (PW_R004142)
PE(19:iso/19:iso) + PG(15:0/16:1) => Ethanolamine + CL(16:0/15:0cyclo/19:0cycv8c/19:0cycv8c) (PW_R004143)
PG(16:0/16:0) + PE(14:0/14:0) => Ethanolamine + CL(16:0/16:0/14:0/14:0) (PW_R004144)
PG(16:0/16:0) + PE(14:0/16:1(9Z)) => Ethanolamine + CL(16:0/16:0/14:0/16:1(9Z)) (PW_R004145)
PE(14:0/17:0cycw7c) + PG(16:0/16:0) => Ethanolamine + CL(16:0/16:0/14:0/17:0cycw7c) (PW_R004147)
PG(16:0/16:0) + PE(14:0/18:1(9Z)) => Ethanolamine + CL(16:0/16:0/14:0/18:1(9Z)) (PW_R004149)
PG(16:0/16:0) + PE(14:0/19:iso) => Ethanolamine + CL(16:0/16:0/14:0/19:0cycv8c) (PW_R004150)
PG(16:0/16:0) + PE(15:0/17:0cycw7c) => CL(16:0/16:0/16:0/17:0cycw7c) + Ethanolamine (PW_R004152)
PG(16:0/16:0) + PE(16:0/18:1(9Z)) => Ethanolamine + CL(16:0/16:0/16:0/18:1(9Z)) (PW_R004158)
Water + Palmitoyl-ACP (n-C16:0ACP) => acyl carrier protein + Hydrogen ion + Palmitic acid (PMID 21988831)
PG(16:0/16:0) + PE(16:0/19:0cycw8c) => CL(16:0/16:0/16:0/19:0cycv8c) + Ethanolamine (PW_R004159)
PG(16:0/16:0) + PE(14:0/16:1(9Z)) => Ethanolamine + CL(16:0/16:0/16:1(9Z)/14:0) (PW_R004160)
PG(16:0/16:0) + PE(15:0/16:1(9Z)) => CL(16:0/16:0/16:1(9Z)/15:0cyclo) + Ethanolamine (PW_R004161)
PG(16:0/16:0) + PE(16:0/16:1(9Z)) => Ethanolamine + CL(16:0/16:0/16:1(9Z)/16:0) (PW_R004162)
PG(16:0/16:0) + PE(16:1(9Z)/16:1(9Z)) => Ethanolamine + CL(16:0/16:0/16:1(9Z)/16:1(9Z)) (PW_R004163)
PG(16:0/16:0) + PE(14:0/18:1(9Z)) => Ethanolamine + CL(16:0/16:0/18:1(9Z)/14:0) (PW_R004164)
PG(16:0/16:0) + PE(16:1(9Z)/17:0) => Ethanolamine + CL(16:0/16:0/16:1(9Z)/17:0cycw7c) (PW_R004165)
PG(16:0/16:0) + PE(16:1(9Z)/18:1(9Z)) => CL(16:0/16:0/16:1(9Z)/18:1(9Z)) + Ethanolamine (PW_R004167)
PG(16:0/16:0) + PE(16:1(9Z)/19:iso) => CL(16:0/16:0/16:1(9Z)/19:0cycv8c) + Ethanolamine (PW_R004168)
PG(16:0/16:0) + PE(14:0/17:0cycw7c) => Ethanolamine + CL(16:0/16:0/17:0cycw7c/14:0) (PW_R004171)
PG(16:0/16:0) + PE(15:0/17:0cycw7c) => Ethanolamine + CL(16:0/16:0/17:0cycw7c/15:0cyclo) (PW_R004172)
PG(16:0/16:0) + PE(15:0/17:0cycw7c) => Ethanolamine + CL(16:0/16:0/17:0cycw7c/16:0) (PW_R004173)
PG(16:0/16:0) + PE(16:1(9Z)/17:0) => Ethanolamine + CL(16:0/16:0/17:0cycw7c/16:1(9Z)) (PW_R004174)
PG(16:0/16:0) + PE(17:0cycw7c/17:0cycw7c) => Ethanolamine + CL(16:0/16:0/17:0cycw7c/17:0cycw7c) (PW_R004175)
PG(16:0/16:0) + PE(18:0/17:0cycw7c) => Ethanolamine + CL(16:0/16:0/17:0cycw7c/18:1(9Z)) (PW_R004177)
PG(16:0/16:0) + PE(17:0/19:0) => Ethanolamine + CL(16:0/16:0/17:0cycw7c/19:0cycv8c) (PW_R004179)
PG(16:0/16:0) + PE(18:1(9Z)/15:0) => Ethanolamine + CL(16:0/16:0/18:1(9Z)/15:0cyclo) (PW_R004181)
PG(16:0/16:0) + PE(16:0/18:1(9Z)) => CL(16:0/16:0/18:1(9Z)/16:0) + Ethanolamine (PW_R004182)
PG(16:0/16:0) + PE(16:1(9Z)/18:1(9Z)) => CL(16:0/16:0/18:1(9Z)/16:1(9Z)) + Ethanolamine (PW_R004184)
PG(16:0/16:0) + PE(18:0/17:0cycw7c) => Ethanolamine + CL(16:0/16:0/18:1(9Z)/17:0cycw7c) (PW_R004185)
PE(18:1(9Z)/18:1(9Z)) + PG(16:0/16:0) => Ethanolamine + CL(16:0/16:0/18:1(9Z)/18:1(9Z)) (PW_R004186)
PG(16:0/16:0) + PE(18:1(9Z)/19:iso) => Ethanolamine + CL(16:0/16:0/18:1(9Z)/19:0cycv8c) (PW_R004188)
PG(16:0/16:0) + PE(14:0/19:iso) => Ethanolamine + CL(16:0/16:0/19:0cycv8c/14:0) (PW_R004189)
PG(16:0/16:0) + PE(15:0/19:iso) => Ethanolamine + CL(16:0/16:0/19:0cycv8c/15:0cyclo) (PW_R004190)
PG(16:0/16:0) + PE(16:0/19:0cycw8c) => Ethanolamine + CL(16:0/16:0/19:0cycv8c/16:0) (PW_R004191)
PG(16:0/16:0) + PE(17:0/19:0) => Ethanolamine + CL(16:0/16:0/19:0cycv8c/17:0cycw7c) (PW_R004193)
PG(16:0/16:0) + PE(18:1(9Z)/19:iso) => CL(16:0/16:0/19:0cycv8c/18:1(9Z)) + Ethanolamine (PW_R004194)
PG(14:0/14:0) + PE(16:1(9Z)/16:0) => CL(16:0/16:1(9Z)/14:0/14:0) + Ethanolamine (PW_R004197)